# SIN3-SAP25 complex

Organism: Homo sapiens

## Subunits
AT-rich interactive domain-containing protein 4B (ARID4B, UniProt Q4LE39). Acts as a transcriptional repressor. May function in the assembly and/or enzymatic activity of the Sin3A corepressor complex or in mediating interactions between the complex and other regulatory complexes.
Histone deacetylase 1 (HDAC1, UniProt Q13547), EC 3.5.1.98. Responsible for the deacetylation of lysine residues on the N-terminal part of the core histones (H2A, H2B, H3 and H4). Histone deacetylation gives a tag for epigenetic repression and plays an important role in transcriptional regulation, cell cycle progression and developmental events. Histone deacetylases act via the formation of large multiprotein complexes. Deacetylates SP proteins, SP1 and SP3, and regulates their function. Component of the BRG1-RB1-HDAC1 complex, which negatively regulates the CREST-mediated transcription in resting neurons. Upon calcium stimulation, HDAC1 is released from the complex and CREBBP is recruited, which facilitates transcriptional activation. Deacetylates TSHZ3 and regulates its transcriptional repressor activity. Deacetylates 'Lys-310' in RELA and thereby inhibits the transcriptional activity of NF-kappa-B. Deacetylates NR1D2 and abrogates the effect of KAT5-mediated relieving of NR1D2 transcription repression activity. Component of a RCOR/GFI/KDM1A/HDAC complex that suppresses, via histone deacetylase (HDAC) recruitment, a number of genes implicated in multilineage blood cell development. Involved in CIART-mediated transcriptional repression of the circadian transcriptional activator: CLOCK-ARNTL/BMAL1 heterodimer. Required for the transcriptional repression of circadian target genes, such as PER1, mediated by the large PER complex or CRY1 through histone deacetylation.
Histone deacetylase 2 (HDAC2, UniProt Q92769), EC 3.5.1.98. Forms transcriptional repressor complexes by associating with MAD, SIN3, YY1 and N-COR. Interacts in the late S-phase of DNA-replication with DNMT1 in the other transcriptional repressor complex composed of DNMT1, DMAP1, PCNA, CAF1. Deacetylates TSHZ3 and regulates its transcriptional repressor activity
Histone-binding protein RBBP4 (RBBP4, UniProt Q09028). Core histone-binding subunit that may target chromatin assembly factors, chromatin remodeling factors and histone deacetylases to their histone substrates in a manner that is regulated by nucleosomal DNA. Component of several complexes which regulate chromatin metabolism. These include the chromatin assembly factor 1 (CAF-1) complex, which is required for chromatin assembly following DNA replication and DNA repair; the core histone deacetylase (HDAC) complex, which promotes histone deacetylation and consequent transcriptional repression; the nucleosome remodeling and histone deacetylase complex (the NuRD complex), which promotes transcriptional repression by histone deacetylation and nucleosome remodeling; the PRC2/EED-EZH2 complex, which promotes repression of homeotic genes during development; and the NURF (nucleosome remodeling factor) complex.
Histone-binding protein RBBP7 (RBBP7, UniProt Q16576). Core histone-binding subunit that may target chromatin remodeling factors, histone acetyltransferases and histone deacetylases to their histone substrates in a manner that is regulated by nucleosomal DNA. Component of several complexes which regulate chromatin metabolism. These include the type B histone acetyltransferase (HAT) complex, which is required for chromatin assembly following DNA replication; the core histone deacetylase (HDAC) complex, which promotes histone deacetylation and consequent transcriptional repression; the nucleosome remodeling and histone deacetylase complex (the NuRD complex), which promotes transcriptional repression by histone deacetylation and nucleosome remodeling; and the PRC2/EED-EZH2 complex, which promotes repression of homeotic genes during development; and the NURF (nucleosome remodeling factor) complex.
Histone deacetylase complex subunit SAP130 (SAP130, UniProt Q9H0E3). Acts as a transcriptional repressor. May function in the assembly and/or enzymatic activity of the mSin3A corepressor complex or in mediating interactions between the complex and other regulatory complexes.
Histone deacetylase complex subunit SAP18 (SAP18, UniProt O00422). Component of the SIN3-repressing complex. Enhances the ability of SIN3-HDAC1-mediated transcriptional repression. When tethered to the promoter, it can direct the formation of a repressive complex to core histone proteins. Auxiliary component of the splicing-dependent multiprotein exon junction complex (EJC) deposited at splice junction on mRNAs. The EJC is a dynamic structure consisting of core proteins and several peripheral nuclear and cytoplasmic associated factors that join the complex only transiently either during EJC assembly or during subsequent mRNA metabolism. Component of the ASAP and PSAP complexes which bind RNA in a sequence-independent manner and are proposed to be recruited to the EJC prior to or during the splicing process and to regulate specific excision of introns in specific transcription subsets. The ASAP complex can inhibit mRNA processing during in vitro splicing reactions. The ASAP complex promotes apoptosis and is disassembled after induction of apoptosis. Involved in the splicing modulation of BCL2L1/Bcl-X (and probably other apoptotic genes); specifically inhibits the formation of proapoptotic isoforms such as Bcl-X(S); the activity is different from the established EJC assembly and function.
Histone deacetylase complex subunit SAP25 (Sap25, UniProt Q1EHW4). Involved in the transcriptional repression mediated by the mSIN3A but not the N-CoR corepressor complex.
Histone deacetylase complex subunit SAP30 (SAP30, UniProt O75446). Involved in the functional recruitment of the Sin3-histone deacetylase complex (HDAC) to a specific subset of N-CoR corepressor complexes. Capable of transcription repression by N-CoR. Active in deacetylating core histone octamers (when in a complex) but inactive in deacetylating nucleosomal histones.
Paired amphipathic helix protein Sin3a (SIN3A, UniProt Q96ST3). Acts as a transcriptional repressor. Corepressor for REST. Interacts with MXI1 to repress MYC responsive genes and antagonize MYC oncogenic activities. Also interacts with MXD1-MAX heterodimers to repress transcription by tethering SIN3A to DNA. Acts cooperatively with OGT to repress transcription in parallel with histone deacetylation. Involved in he control of the circadian rhythms. Required for the transcriptional repression of circadian target genes, such as PER1, mediated by the large PER complex through histone deacetylation.
Sin3 histone deacetylase corepressor complex component SDS3 (SUDS3, UniProt Q9H7L9). Regulatory protein which represses transcription and augments histone deacetylase activity of HDAC1. May have a potential role in tumor suppressor pathways through regulation of apoptosis. May function in the assembly and/or enzymatic activity of the mSin3A corepressor complex or in mediating interactions between the complex and other regulatory complexes.